Organism: Rattus norvegicus
Source: CORUM 5.0

Subunits:
Braf
Hras
Map2k1
Mapk3
Rgs14

Complex: Braf-Hras-Map2k1-Mapk3-Rgs14 complex